MNXR171483: [histone H3]-lysine(36) N-dimethyltransferase

Reaction: L-lysyl(36)-[histone H3] + 2 S-adenosyl-L-methionine = N(6),N(6)-dimethyl-L-lysyl(36)-[histone H3] + 2 S-adenosyl-L-homocysteine
Not balanced or not checked.
EC numbers: 2.1.1.357 ([histone H3]-lysine(36) N-dimethyltransferase)

The same reaction in each source database:
- Rhea 60308: L-lysyl(36)-[histone H3] + 2 S-adenosyl-L-methionine = N(6),N(6)-dimethyl-L-lysyl(36)-[histone H3] + 2 S-adenosyl-L-homocysteine + 2 H(+)
